# TFCP2L1 (transcription factor CP2 like 1)

Organism: Homo sapiens
Source: TRRUST v2
Content: regulatory links found by sentence-based text mining and checked by hand

Targets, direction not stated (1):
- CYP11A1 (cytochrome P450 family 11 subfamily A member 1): PMID 18004979
